Operon: ycgJ
Organism: Escherichia coli K-12 MG1655
Source: RegulonDB 14.5
Location: 1226600-1226968, forward strand
Promoter sequences: the transcription start is the capital letter

Genes in order:
1. ycgJ (b1177): PF05666 family protein YcgJ

Transcription units:
- ycgJ; repressed by Nac. Weak evidence.
